Pathway figure: Antitumor activity of the dual PI3K/mTOR inhibitor gedatolisib and the involvement of ABCB1 in gedatolisib resistance in canine tumor cells
Paper: Antitumor activity of the dual PI3K/mTOR inhibitor gedatolisib and the involvement of ABCB1 in gedatolisib resistance in canine tumor cells. Yusuke Murase, et al. Oncol Rep. 2022 Apr;47(4):61. PMC8848474, F1
Possible Homo sapiens genes, matched automatically to the figure's text: PTEN, TSC2, PDK1, FOXO3

Caption: Schematic diagram of the PI3K/mTOR signaling pathway. PI3K/mTOR inhibitors used in the present study, included rapamycin, everolimus, gedatolisib, PF-04691502, MK-2206, and BKM120. PI3K, phosphatidylinositol 3-kinase; PIP2, phosphatidylinositol 4,5-bisphosphate; PIP3, phosphatidylinositol 3,4,5-triphosphate; PTEN, phosphatase and tensin homolog; TSC2, tuberous sclerosis complex 2; mTORC, mammalian target of rapamycin complex; p70S6K, p70S6 kinase; 4E-BP1, 4E-binding protein 1; FOXO3, forkhead box O3.
